CD19: innate immunity interactions
Curated in InnateDB. Organism: Homo sapiens.

- CD19 interacts with CD22 (physical association). pull down, B cell, B-lymphoblastoid cell line, PMID 16408005; anti bait coimmunoprecipitation, B cell, Burkitt lymphoma cell line, PMID 9120258; affinity chromatography technology, PMID 9120258
- PTPN6 interacts with CD19 (physical association). anti bait coimmunoprecipitation, B cell, Burkitt lymphoma cell line, PMID 9120258